Automatic matches of the figure's words to Homo sapiens gene names (unchecked): ZEB1, ZEB2, CDH1, CDH2

Caption: EMT in fibrosis. In mouse models of renal and hepatic fibrosis, up to 40% of α-SMA–positive, collagen-secreting myofibroblasts have been shown to arise from the differentiation of local epithelial progenitors via EMT. Repression of the transcription factors Snail1, Snail2, Zeb1 and Zeb2 are important for the maintenance of epithelial morphology. Several factors that are upregulated in the context of inflammation, including nuclear factor-κB (NF-κB), TGF-β1, bone morphogenetic proteins (BMPs), Wnt and Notch signaling proteins, can activate the Snail-Zeb pathway, leading to mesenchymal differentiation in these cells. Rx, pathways being targeted for therapy, either preclinically or in clinical trials; HA, hyaluronic acid; FSP-1, fibroblast-specific protein-1.
Paper: Mechanisms of fibrosis: therapeutic translation for fibrotic disease. Thomas A Wynn, et al. Nat Med. ;18(7):1028-1040. PMC3405917, F4
Pathway figure: EMT in fibrosis
